Organism: Escherichia coli K-12 MG1655
Source: RegulonDB 14.5
Location: 2554130-2558679, reverse strand
Promoter sequences: the transcription start is the capital letter

Genes in order:
1. eutB (b2441): ethanolamine ammonia-lyase subunit α
2. eutC (b2440): ethanolamine ammonia-lyase subunit β
3. eutL (b2439): putative structural protein, ethanolamine utilization microcompartment
4. eutK (b2438): putative structural protein, ethanolamine utilization microcompartment
5. eutR (b2437): putative DNA-binding transcriptional regulator EutR

Transcription units:
- eutB, eutC, eutL, eutK, eutR. Weak evidence.

Operon: eutBCLKR
